Organism: Staphylococcus aureus (strain N315)

Sub-pathway: N-formimidoyl-L-glutamate from L-histidine
Step 1 of 3: Histidine ammonia-lyase, gene hutH (SA0008), UniProt P64416, EC 4.3.1.3
  L-histidine = trans-urocanate + NH4(+) [RHEA:21232]
  Location: Cytoplasm
Step 2 of 3: Urocanate hydratase, gene hutU (SA2122), UniProt P67417, EC 4.2.1.49
  4-imidazolone-5-propanoate = trans-urocanate + H2O [RHEA:13101]
  Cofactors: NAD(+)
  Location: Cytoplasm
  Evidence for the pathway: by sequence model
Step 3 of 3: Imidazolonepropionase, gene hutI (SA2121), UniProt P64418, EC 3.5.2.7
  4-imidazolone-5-propanoate + H2O = N-formimidoyl-L-glutamate [RHEA:23660]
  Cofactors: Zn(2+), Fe(3+)
  Location: Cytoplasm
  Function: Catalyzes the hydrolytic cleavage of the carbon-nitrogen bond in imidazolone-5-propanoate to yield N-formimidoyl-L-glutamate. It is the third step in the universal histidine degradation pathway.
  Evidence for the pathway: by sequence model

Sub-pathway: L-glutamate from N-formimidoyl-L-glutamate (hydrolase route)
Step 1 of 1: Formimidoylglutamase, gene hutG (SA2125), UniProt P99158, EC 3.5.3.8
  N-formimidoyl-L-glutamate + H2O = formamide + L-glutamate [RHEA:22492]
  Cofactors: Mn(2+)
  Evidence for the pathway: by sequence model

Pathway: L-histidine degradation into L-glutamate (amino-acid degradation) in Staphylococcus aureus (strain N315).
